# (Gal)2 (GlcNAc)4 (Man)3
KEGG glycan G00705

[Properties]
  Mass: 1641.5
  Composition: (Gal)2 (GlcNAc)4 (Man)3
